Cutting-edge progress of novel biomedicines in ovulatory dysfunction therapy
The cutting-edge progress of novel biomedicines in ovulatory dysfunction therapy. Xuzhi Liang, et al. Acta Pharm Sin B. 2025 Oct;15(10). PMC12541631, F3

The classic therapeutic mechanisms of OD: ROS scavenging and apoptotic/proliferative pathway regulating

Candidate Homo sapiens genes, from OCR of the figure and alias matching: ILK, PTEN, NQO1, BCL2, FAS, CCND1, MTOR, BAX
